rrm2 located in cytoplasm
Organism: Danio rerio
Type: Gene Ontology causal activity model

Other statements:
- rrm2 (active in cytoplasm) [direct assay: PMID 21887375]

Gene products: rrm2